Curated chemical-gene interactions, Comparative Toxicogenomics Database
Organism: Rattus norvegicus

The compound results in increased expression of mRNA:
- Il1b, Il6, Mt1a, Mt2, Tnf (PMID 26732703)

The compound results in increased activity of protein:
- Ggt1, Got1, Gpt, Ldha (PMID 28683652)

The compound results in decreased activity of protein:
- Cat (PMID 26732703)
- Gpx1 (PMID 28683652)
- Kcnk3 (PMID 16020457)

The compound results in increased secretion of protein:
- Alb (PMID 26732703)
- Serpine1 (PMID 21596853)

The compound results in decreased expression of mRNA:
- Sod2 (PMID 26732703)

The compound affects the localization of protein:
- Stx1a (PMID 29320738)

Interactions in context:
- [the compound results in increased abundance of Barium] which results in decreased activity of ACHE protein (PMID 31407482)
- Plant Extracts inhibits the reaction [the compound results in increased secretion of ALB protein] (PMID 26732703)
- Ascorbic Acid inhibits the reaction [the compound results in decreased activity of CAT protein] (PMID 27941167)
- [the compound results in increased abundance of Barium] which results in decreased activity of CAT protein (PMID 31407482)
- Plant Extracts inhibits the reaction [the compound results in decreased activity of CAT protein] (PMID 26732703)
- [Sodium Selenite results in increased abundance of Selenium] inhibits the reaction [the compound results in decreased activity of CAT protein] (PMID 27941167)
- [[Sodium Selenite results in increased abundance of Selenium] which co-treated with Ascorbic Acid] inhibits the reaction [the compound results in decreased activity of CAT protein] (PMID 27941167)
- Plant Extracts inhibits the reaction [the compound results in increased expression of IL1B mRNA] (PMID 26732703)
- [the compound results in increased abundance of Barium] which results in increased expression of IL6 protein (PMID 31407482)
- Plant Extracts inhibits the reaction [the compound results in increased expression of IL6 mRNA] (PMID 26732703)
- the compound inhibits the reaction [KCNJ2 protein results in increased transport of Potassium] (PMID 11087224)
- Plant Extracts inhibits the reaction [the compound results in increased expression of MT1 mRNA] (PMID 26732703)
- Plant Extracts inhibits the reaction [the compound results in increased expression of MT2A mRNA] (PMID 26732703)
- Plant Extracts inhibits the reaction [the compound results in decreased expression of SOD2 mRNA] (PMID 26732703)
- Propofol inhibits the reaction [the compound affects the localization of STX1A protein] (PMID 29320738)
- STX1A protein modified form inhibits the reaction [Propofol inhibits the reaction [the compound affects the localization of STX1A protein]] (PMID 29320738)
- Plant Extracts inhibits the reaction [the compound results in increased expression of TNF mRNA] (PMID 26732703)

Effects on cell and tissue processes:
- Ascorbic Acid inhibits the reaction [the compound results in decreased acetylcholinesterase activity], in Heart (PMID 27941167)
- the compound results in decreased acetylcholinesterase activity, in Heart (PMID 27941167)
- [Sodium Selenite results in increased abundance of Selenium] inhibits the reaction [the compound results in decreased acetylcholinesterase activity], in Heart (PMID 27941167)
- [[Sodium Selenite results in increased abundance of Selenium] which co-treated with Ascorbic Acid] inhibits the reaction [the compound results in decreased acetylcholinesterase activity], in Heart (PMID 27941167)
- the compound results in increased bilirubin transport, in Plasma (PMID 26732703)
- [the compound results in increased bilirubin transport] which results in increased secretion of Bilirubin, in Plasma (PMID 26732703)
- Plant Extracts inhibits the reaction [the compound results in increased bilirubin transport], in Plasma (PMID 26732703)
- Plant Extracts inhibits the reaction [[the compound results in increased bilirubin transport] which results in increased secretion of Bilirubin], in Plasma (PMID 26732703)
- the compound results in decreased cell redox homeostasis, in Liver (PMID 26732703)
- [the compound results in decreased cell redox homeostasis] which results in decreased abundance of Ascorbic Acid, in Liver (PMID 26732703)
- [the compound results in decreased cell redox homeostasis] which results in decreased abundance of Sulfhydryl Compounds, in Liver (PMID 26732703)
- Plant Extracts inhibits the reaction [the compound results in decreased cell redox homeostasis], in Liver (PMID 26732703)
- Plant Extracts inhibits the reaction [[the compound results in decreased cell redox homeostasis] which results in decreased abundance of Ascorbic Acid], in Liver (PMID 26732703)
- Plant Extracts inhibits the reaction [[the compound results in decreased cell redox homeostasis] which results in decreased abundance of Sulfhydryl Compounds], in Liver (PMID 26732703)
- [the compound results in increased abundance of Barium] which affects cholesterol biosynthetic process, in Plasma (PMID 31407482)
- [[the compound results in increased abundance of Barium] which affects cholesterol biosynthetic process] which results in increased abundance of Cholesterol, in Plasma (PMID 31407482)
- Ascorbic Acid inhibits the reaction [[the compound affects cholesterol homeostasis] which results in increased abundance of Cholesterol], in Plasma (PMID 27941167)
- [the compound affects cholesterol homeostasis] which results in increased abundance of Cholesterol, in Plasma (PMID 27941167)
- [Sodium Selenite results in increased abundance of Selenium] inhibits the reaction [[the compound affects cholesterol homeostasis] which results in increased abundance of Cholesterol], in Plasma (PMID 27941167)
- [[Sodium Selenite results in increased abundance of Selenium] which co-treated with Ascorbic Acid] inhibits the reaction [[the compound affects cholesterol homeostasis] which results in increased abundance of Cholesterol], in Plasma (PMID 27941167)
- Ascorbic Acid inhibits the reaction [the compound results in increased creatine kinase activity], in Heart (PMID 27941167)
- [the compound results in increased abundance of Barium] which results in increased creatine kinase activity, in Plasma (PMID 31407482)
- the compound results in increased creatine kinase activity, in Heart (PMID 27941167)
- [Sodium Selenite results in increased abundance of Selenium] inhibits the reaction [the compound results in increased creatine kinase activity], in Heart (PMID 27941167)
- [[Sodium Selenite results in increased abundance of Selenium] which co-treated with Ascorbic Acid] inhibits the reaction [the compound results in increased creatine kinase activity], in Heart (PMID 27941167)
- [the compound results in increased abundance of Barium] which affects glutathione biosynthetic process, in Lung (PMID 31407482)
- [the compound results in increased abundance of Barium] which affects glutathione biosynthetic process, in Heart (PMID 31407482)
- [[the compound results in increased abundance of Barium] which affects glutathione biosynthetic process] which results in decreased abundance of Glutathione, in Lung (PMID 31407482)
- [[the compound results in increased abundance of Barium] which affects glutathione biosynthetic process] which results in decreased abundance of Glutathione, in Heart (PMID 31407482)
- the compound affects glutathione metabolic process, in Liver (PMID 26732703)
- [the compound affects glutathione metabolic process] which results in decreased abundance of Glutathione, in Liver (PMID 26732703)
- Plant Extracts inhibits the reaction [the compound affects glutathione metabolic process], in Liver (PMID 26732703)
- Plant Extracts inhibits the reaction [[the compound affects glutathione metabolic process] which results in decreased abundance of Glutathione], in Liver (PMID 26732703)
- the compound results in increased hydrogen peroxide biosynthetic process, in Liver (PMID 28683652)
- [the compound results in increased abundance of Barium] which results in increased inflammatory response, in Heart (PMID 31407482)
- Ascorbic Acid inhibits the reaction [the compound results in increased lactate dehydrogenase activity], in Heart (PMID 27941167)
- [the compound results in increased abundance of Barium] which results in increased lactate dehydrogenase activity, in Plasma (PMID 31407482)
- the compound results in increased lactate dehydrogenase activity, in Heart (PMID 27941167)
- [Sodium Selenite results in increased abundance of Selenium] inhibits the reaction [the compound results in increased lactate dehydrogenase activity], in Heart (PMID 27941167)
- [[Sodium Selenite results in increased abundance of Selenium] which co-treated with Ascorbic Acid] inhibits the reaction [the compound results in increased lactate dehydrogenase activity], in Heart (PMID 27941167)
- [the compound results in increased abundance of Barium] which affects lipid catabolic process, in Heart (PMID 31407482)
- [the compound results in increased abundance of Barium] which affects lipid catabolic process, in Lung (PMID 31407482)
- the compound results in increased lipid catabolic process, in Liver (PMID 28683652)
- the compound results in increased lipid oxidation, in Liver (PMID 26732703)
- [the compound results in increased lipid oxidation] which results in increased abundance of Lipid Peroxides, in Liver (PMID 26732703)
- [the compound results in increased lipid oxidation] which results in increased abundance of Malondialdehyde, in Liver (PMID 26732703)
- Plant Extracts inhibits the reaction [the compound results in increased lipid oxidation], in Liver (PMID 26732703)
- Plant Extracts inhibits the reaction [[the compound results in increased lipid oxidation] which results in increased abundance of Lipid Peroxides], in Liver (PMID 26732703)
- Plant Extracts inhibits the reaction [[the compound results in increased lipid oxidation] which results in increased abundance of Malondialdehyde], in Liver (PMID 26732703)
- Ascorbic Acid inhibits the reaction [[the compound results in increased membrane lipid catabolic process] which results in increased abundance of Malondialdehyde], in Heart (PMID 27941167)
- [the compound results in increased membrane lipid catabolic process] which results in increased abundance of Malondialdehyde, in Heart (PMID 27941167)
- [Sodium Selenite results in increased abundance of Selenium] inhibits the reaction [[the compound results in increased membrane lipid catabolic process] which results in increased abundance of Malondialdehyde], in Heart (PMID 27941167)
- [[Sodium Selenite results in increased abundance of Selenium] which co-treated with Ascorbic Acid] inhibits the reaction [[the compound results in increased membrane lipid catabolic process] which results in increased abundance of Malondialdehyde], in Heart (PMID 27941167)
- Ascorbic Acid inhibits the reaction [the compound results in increased negative regulation of glutathione peroxidase activity], in Heart (PMID 27941167)
- the compound results in increased negative regulation of glutathione peroxidase activity, in Heart (PMID 27941167)
- [Sodium Selenite results in increased abundance of Selenium] inhibits the reaction [the compound results in increased negative regulation of glutathione peroxidase activity], in Heart (PMID 27941167)
- [[Sodium Selenite results in increased abundance of Selenium] which co-treated with Ascorbic Acid] inhibits the reaction [the compound results in increased negative regulation of glutathione peroxidase activity], in Heart (PMID 27941167)
- the compound results in increased negative regulation of inward rectifier potassium channel activity, in Heart Ventricles, Myocytes, Cardiac, Cells, Cultured (PMID 22975497)
- Ascorbic Acid inhibits the reaction [the compound results in increased negative regulation of superoxide dismutase activity], in Heart (PMID 27941167)
- the compound results in increased negative regulation of superoxide dismutase activity, in Heart (PMID 27941167)
- [Sodium Selenite results in increased abundance of Selenium] inhibits the reaction [the compound results in increased negative regulation of superoxide dismutase activity], in Heart (PMID 27941167)
- [the compound results in increased abundance of Barium] which affects nitric oxide biosynthetic process, in Heart (PMID 31407482)
- [the compound results in increased abundance of Barium] which affects nitric oxide biosynthetic process, in Lung (PMID 31407482)
- [[the compound results in increased abundance of Barium] which affects nitric oxide biosynthetic process] which results in increased abundance of Nitric Oxide, in Heart (PMID 31407482)
- [[the compound results in increased abundance of Barium] which affects nitric oxide biosynthetic process] which results in increased abundance of Nitric Oxide, in Lung (PMID 31407482)
- the compound results in decreased positive regulation of glutathione peroxidase activity, in Liver (PMID 26732703)
- Plant Extracts inhibits the reaction [the compound results in decreased positive regulation of glutathione peroxidase activity], in Liver (PMID 26732703)
- Ascorbic Acid inhibits the reaction [the compound results in increased positive regulation of hydrogen peroxide biosynthetic process], in Heart (PMID 27941167)
- the compound results in increased positive regulation of hydrogen peroxide biosynthetic process, in Liver (PMID 26732703)
- the compound results in increased positive regulation of hydrogen peroxide biosynthetic process, in Heart (PMID 27941167)
- Plant Extracts inhibits the reaction [the compound results in increased positive regulation of hydrogen peroxide biosynthetic process], in Liver (PMID 26732703)
- [Sodium Selenite results in increased abundance of Selenium] inhibits the reaction [the compound results in increased positive regulation of hydrogen peroxide biosynthetic process], in Heart (PMID 27941167)
- [[Sodium Selenite results in increased abundance of Selenium] which co-treated with Ascorbic Acid] inhibits the reaction [the compound results in increased positive regulation of hydrogen peroxide biosynthetic process], in Heart (PMID 27941167)
- the compound results in increased positive regulation of norepinephrine secretion, in PC12 Cells (PMID 21596853)
- the compound inhibits the reaction [Nystatin results in increased positive regulation of potassium ion export across plasma membrane], in Colon, Intestinal Mucosa (PMID 18187619)
- the compound inhibits the reaction [rutecarpine results in increased positive regulation of potassium ion export across plasma membrane], in Colon, Intestinal Mucosa (PMID 18187619)
- Ascorbic Acid inhibits the reaction [the compound results in increased positive regulation of response to oxidative stress], in Heart (PMID 27941167)
- the compound results in increased positive regulation of response to oxidative stress, in Heart (PMID 27941167)
- [Sodium Selenite results in increased abundance of Selenium] inhibits the reaction [the compound results in increased positive regulation of response to oxidative stress], in Heart (PMID 27941167)
- [[Sodium Selenite results in increased abundance of Selenium] which co-treated with Ascorbic Acid] inhibits the reaction [the compound results in increased positive regulation of response to oxidative stress], in Heart (PMID 27941167)
- the compound results in increased protein oxidation, in Liver (PMID 26732703)
- Plant Extracts inhibits the reaction [the compound results in increased protein oxidation], in Liver (PMID 26732703)
- [the compound results in increased abundance of Barium] which results in increased smooth muscle contraction, in Aorta (PMID 32991861)
- [the compound results in increased abundance of Barium] which results in increased smooth muscle contraction, in Uterus (PMID 32991861)
- [the compound results in increased abundance of Barium] which results in increased smooth muscle contraction, in Ileum (PMID 32991861)
- caffeic acid affects the reaction [[the compound results in increased abundance of Barium] which results in increased smooth muscle contraction], in Aorta (PMID 32991861)
- caffeic acid affects the reaction [[the compound results in increased abundance of Barium] which results in increased smooth muscle contraction], in Uterus (PMID 32991861)
- caffeic acid affects the reaction [[the compound results in increased abundance of Barium] which results in increased smooth muscle contraction], in Ileum (PMID 32991861)
- Nifedipine inhibits the reaction [[the compound results in increased abundance of Barium] which results in increased smooth muscle contraction], in Aorta (PMID 32991861)
- Nifedipine inhibits the reaction [[the compound results in increased abundance of Barium] which results in increased smooth muscle contraction], in Uterus (PMID 32991861)
- Nifedipine inhibits the reaction [[the compound results in increased abundance of Barium] which results in increased smooth muscle contraction], in Ileum (PMID 32991861)
- [the compound results in increased abundance of Barium] which results in decreased superoxide dismutase activity, in Heart (PMID 31407482)
- [the compound results in increased abundance of Barium] which results in decreased superoxide dismutase activity, in Lung (PMID 31407482)
- [the compound results in increased abundance of Barium] which affects triglyceride biosynthetic process, in Plasma (PMID 31407482)
- [[the compound results in increased abundance of Barium] which affects triglyceride biosynthetic process] which results in increased abundance of Triglycerides, in Plasma (PMID 31407482)
- Ascorbic Acid inhibits the reaction [[the compound affects triglyceride homeostasis] which results in increased abundance of Triglycerides], in Plasma (PMID 27941167)
- [the compound affects triglyceride homeostasis] which results in increased abundance of Triglycerides, in Plasma (PMID 27941167)
- [Sodium Selenite results in increased abundance of Selenium] inhibits the reaction [[the compound affects triglyceride homeostasis] which results in increased abundance of Triglycerides], in Plasma (PMID 27941167)
- [[Sodium Selenite results in increased abundance of Selenium] which co-treated with Ascorbic Acid] inhibits the reaction [[the compound affects triglyceride homeostasis] which results in increased abundance of Triglycerides], in Plasma (PMID 27941167)
- the compound inhibits the reaction [Nicotine results in increased vasodilation], in Kidney, Blood Vessels (PMID 18533147)
- the compound inhibits the reaction [Potassium Chloride results in increased vasodilation], in Cerebral Cortex, Arterioles (PMID 15333429)

Compound: barium chloride (MeSH C024986)
